Three pathways cooperate in the metabolism of 2-PG in Synechocystis: a plant-like C2cycle, a bacterial-like glycerate path, and a decarboxylation pathway
Photorespiration Redesigned. Christoph Peterhansel, et al. Plant Physiol. 2011 Jan;155(1):49-55. PMC3075789, F2

Three pathways cooperate in the metabolism of 2-PG in Synechocystis: a plant-like C2cycle, a bacterial-like glycerate path, and a decarboxylation pathway. 1, Rubisco; 2, 2-PG phosphatase; 3, GlcDH; 4, aminotransferase; 5, Gly decarboxylase; 6, Ser hydroxymethyl transferase; 7, aminotransferase; 8, hydroxypyruvate reductase; 9, glycerate kinase; 10, glyoxylate carboligase; 11, tartronate semialdehyde reductase; 12, hydroxyacid dehydrogenase; 13, oxalate decarboxylase; 14, formate dehydrogenase. THF, Tetrahydrofolate; CH2-THF, 5,10-methylenetetrahydrofolate. Modified from .
